One subsystem of iUTI89_1310, a genome-scale metabolic model of Escherichia coli UTI89: 1 reaction and 1 gene.

1. L-galactonate transport via proton symport (periplasm)
   L-Galactonate [periplasm] + H+ [periplasm] => L-Galactonate [cytosol] + H+ [cytosol]
   Genes: yjiZ [UTI89_C4553]

Subsystem: Tranpsort, Inner Membrane